Type: peptide

Targets:
- GAL1 receptor [Galr1] (agonist; pIC50 9.6; rat; PMID 9168941, 9108306)
- GAL1 receptor [Galr1] (agonist; pKi 8.1-9.0; rat; PMID 9305929, 9722565, 9281594, 8750821, 8562318, 9405385, 9742938)
- GAL1 receptor [GALR1] (agonist; pIC50 9.0-9.2; human; PMID 9168941, 9685625)
- GAL1 receptor [GALR1] (agonist; pKi 8.3-9.3; human; PMID 9808667, 9880084, 7524088, 19053761)
- GAL1 receptor [Galr1] (agonist; pKi 8.7-9.0; mouse; PMID 9271210, 9832122)
- GAL2 receptor [Galr2] (agonist; pEC50 7.0; rat; PMID 9305929)
- GAL2 receptor [GALR2] (agonist; pIC50 8.7; human; PMID 9685625)
- GAL2 receptor [GALR2] (agonist; pEC50 7.3-9.4; human; PMID 9880084, 9685625)
- GAL2 receptor [GALR2] (agonist; pKi 7.9-8.8; human; PMID 9880084, 19053761, 9480833)
- GAL2 receptor [Galr2] (agonist; pKi 7.9-8.7; rat; PMID 9305929, 9722565, 9281594, 9405385, 9742938, 9832122)
- GAL2 receptor [Galr2] (agonist; pKi 7.9; mouse; PMID 9832122)
- GAL2 receptor [Galr2] (agonist; pIC50 7.9-8.5; rat; PMID 9427506, 9108306)
- GAL3 receptor [GALR3] (agonist; pKi 6.5; human; PMID 9722565, 9880084)
- GAL3 receptor [Galr3] (agonist; pKi 7.0-7.3; rat; PMID 9722565, 9405385, 9742938)

Ligand: galanin(1-16) (rat/mouse/pig)